Organism: Homo sapiens

Regulation collected from pathway and interaction resources:
- POLD1 (DNA polymerase delta catalytic subunit) activates [this gene product] [HINT, HPRD, IntAct, SPIKE, Wang; PMID 12403614, 16510448, 26496610, 31449058, 32111820, 33961781, 9286699, 17145710]
- POLD4 (DNA polymerase delta subunit 4) activates [this gene product] [HINT, IntAct, Wang; PMID 16510448, 31449058, 32111820, 33961781]
- CDK2 (Cyclin-dependent kinase 2) acts on [this gene product] [HPRD, PhosphoPoint; PMID 16479163]
- Signalling regulators without a cited paper, each activates [this gene product]: FEN1, LIG1 [Wang]
- Signalling regulators without a cited paper, each acts on [this gene product]: MAP3K7 [PhosphoSite]
- CREB1 (Cyclic AMP-responsive element-binding protein 1) induces transcription of [this gene product] [RegNetwork, TRED, TRRUST, DoRothEA confidence A; PMID 10978529]
- ESR1 (Estrogen receptor) regulates transcription of [this gene product] [HTRIdb; PMID 18414489]
- JUN (Transcription factor Jun) induces transcription of [this gene product] [RegNetwork, TRED, TRRUST, DoRothEA confidence A; PMID 10978529]
- MYC (Myc proto-oncogene protein) induces transcription of [this gene product] [DoRothEA-A, HTRI, HTRIdb, RegNetwork, TRED, DoRothEA confidence A; PMID 12695333]
- NFIC (Nuclear factor 1 C-type) induces transcription of [this gene product] [RegNetwork, TRED, TRRUST, DoRothEA confidence A; PMID 10978529]
- SP1 (Transcription factor Sp1) induces transcription of [this gene product] [TRRUST, DoRothEA confidence D; PMID 10978529]
- TFAP2A (Transcription factor AP-2-alpha) induces transcription of [this gene product] [RegNetwork, TRED, TRRUST, DoRothEA confidence A; PMID 10978529]
- TP53 (Cellular tumor antigen p53) induces transcription of [this gene product] [ARACNe-GTEx, HTRI, HTRIdb, DoRothEA confidence D; PMID 19861536]
- TP63 (Tumor protein 63) induces transcription of [this gene product] [HTRI, HTRIdb, DoRothEA confidence D; PMID 19861536]
- TP73 (Tumor protein p73) induces transcription of [this gene product] [HTRI, HTRIdb, DoRothEA confidence D; PMID 19861536]
- Transcription factors without a cited paper, each regulates transcription of [this gene product]: E2F4 [ARACNe-GTEx, PAZAR, RegNetwork, TRED, DoRothEA confidence A]
- Small molecules without a cited paper, each acts on [this gene product]: 119182, 60750, 6253, 657237 [CancerDrugsDB]
- Phosphorylation at Thr33 by MAP3K7 [PhosphoSite]
- Binding partners, no direction known: CDKN1A [HPRD, SPIKE; PMID 12522211, 16189514]; KCTD13 [HPRD, SPIKE; PMID 11593007, 16189514]; LSM6 [HPRD, SPIKE; PMID 15231747, 16189514]; PCNA [HINT, HPRD, IntAct, Lit-BM-17, SPIKE, Wang; PMID 11986310, 16000169, 26496610, 12171929, 26030842, 24939902, 16189514, 19153658]; POLDIP2 [HPRD, SPIKE; PMID 12522211, 16189514]; POLDIP3 [HPRD, SPIKE; PMID 12522211, 16189514]; WRN [HPRD, SPIKE; PMID 11027336, 19969545]

Intercellular roles and location: intracellular

Target: POLD2
Identifier: P49005
Protein name: DNA polymerase delta subunit 2